Emicizumab Action Pathway (SMP0126843)

Organism: Homo sapiens
Category: Drug Action

Description
Emicizumab also known as Hemlibra, is a humanized recombinant monoclonal antibody that mimics coagulation factor VIII and can bind to activated coagulation factor IX and X. Emicizumab performs the function of coagulation factor VIII, with the ability to also bind to both coagulation factor IX and X. It is administered subcutaneously, the antibody is metabolized through endothelial cells taking up the antibodies and degrading them into small peptides and amino acids.

Proteins
Coagulation factor VII (F7, P08709); Tissue factor (F3, P13726); Coagulation factor IX (F9, P00740); Prothrombin (F2, P00734); Coagulation factor VIII (F8, P00451); Coagulation factor V (F5, P12259); Coagulation factor X (F10, P00742); Plasminogen (PLG, P00747)

Compounds and other labels in the diagram
Calcium

References
PMID 27223146, PMID 6424437, PMID 27207420, PMID 6688357, PMID 2990550, PMID 14702039, PMID 2318848, PMID 3030813, PMID 14574404, PMID 6959130, PMID 6687940, PMID 6329734, PMID 3935400